EC 3.3.2.6: leukotriene-A4 hydrolase (BRENDA) (part 5 of 7)
Reaction: leukotriene A4 + H2O = leukotriene B4

Westergren, V.S.; Wilson, S.J.; Penrose, J.F.; Howarth, P.H.; Sampson, A.P. Nasal mucosal expression of the leukotriene and prostanoid pathways in seasonal and perennial allergic rhinitis (2009), Clin. Exp. Allergy, 39, 820-828.
Organisms: Homo sapiens
Natural substrates and products: leukotriene A4 + H2O -> leukotriene B4
Function: metabolism (no difference in LTA4 hydrolase expression in patients with naturally occurring allergic rhinitis compared to controls, suggesting that LTB4 is less important chronically or that LTA4 hydrolase is not the rate-limiting step in its synthesis)
Source tissue: basophil; eosinophil; epithelium (of the nasal airway); lamina propria; mast cell; monocyte; immunohistochemical analysis, overview; nasal cavity (enzyme expression analysis, overview); neutrophil
Names used: LT A4 hydrolase; LTA4 hydrolase

Via, M.; De Giacomo, A.; Corvol, H.; Eng, C.; Seibold, M.A.; Gillett, C.; Galanter, J.; Sen, S.; Tcheurekdjian, H.; Chapela, R.; Rodriguez-Santana, J.R.; Rodriguez-Cintron, W.; Thyne, S.; Avila, P.C.; Choudhry, S.; Gonzalez Burchard, E.; Gonzalez Burchard, E. The role of LTA4H and ALOX5AP genes in the risk for asthma in Latinos (2010), Clin. Exp. Allergy, 40, 582-589.
Organisms: Homo sapiens
Function: malfunction (LTA4H polymorphisms are involved in pathogenesis of asthma)
Variants: two single-nucleotide polymorphisms within the LTA4H gene, rs17525488 and rs2540493, are protective against asthma in individuals from Mexico and Puerto Rico. Among the Mexican patients, LTA4H polymorphisms are associated with baseline lung function and IgE levels. Identification of a gene-gene interaction between LTA4H, rs17525488, and arachidonate 5-lipoxygenase-activating protein gene ALOX5AP, rs1050739
Cloning: LTA4H gene, genotyping
Application: diagnostics (LTA4H genes are risk factors for asthma in two different ethnic groups, individuals from Mexico and Puerto Rico)
Names used: leukotriene A4 hydrolase; LTA4H

Fourie, A.M. Modulation of inflammatory disease by inhibitors of leukotriene A4 hydrolase (2009), Curr. Opin. Investig. Drugs, 10, 1173-1182.
Organisms: Homo sapiens, Mus musculus, Mus musculus C57BL/6
Protein: C57BL/6 mice [Mus musculus, Mus musculus C57BL/6]
Natural substrates and products: leukotriene A4 + H2O -> leukotriene B4 [Mus musculus, Homo sapiens, Mus musculus C57BL/6]
Inhibitors (-): (4S)-4-amino-5-hydroxy-N-(4-phenoxyphenyl)pentanamide [Homo sapiens]; (4S)-4-[(4-tert-butylbenzyl)sulfanyl]-1-[(2S)-2-methyl-3-sulfanylpropanoyl]-L-proline [Homo sapiens]; 1-[4-(1,3-benzothiazol-2-yloxy)benzyl]piperidine-4-carboxylic acid (JNJ-27265732) [Homo sapiens]; 4-([(2R)-2-[(methyl[2-oxo-2-[(4-phenoxyphenyl)amino]ethyl]amino)methyl]pyrrolidin-1-yl]methyl)benzoic acid [Homo sapiens]; 4-[(2R)-2-[[4-(4-chlorophenoxy)phenoxy]methyl]pyrrolidin-1-yl]butanoic acid [Homo sapiens]; 4-[[(1R,5S)-3-([4-[3-(1,3-oxazol-2-yl)phenoxy]phenyl]amino)-8-azabicyclo[3.2.1]oct-8-yl]methyl]benzoic acid (JNJ-26993135) [Homo sapiens]; DG-051 (a LTA4H inhibitor, used for therapeutic modulation of the leukotriene synthesis pathway in case of myocardial infarction) [Homo sapiens]; N-[1-[4-(1,3-benzothiazol-2-yloxy)benzyl]piperidin-4-yl]-2-hydroxyacetamide (SC-57461A) [Homo sapiens]; N-[3-(4-benzylphenoxy)propyl]-N-methyl-beta-alanine (SA-6541) [Homo sapiens]; S-(4-cyclohexylbenzyl)-N-[(2S)-2-methyl-3-sulfanylpropanoyl]-L-cysteine [Homo sapiens]; SC-57461A [Mus musculus]
Function: malfunction (the enzyme is linked to inflammation diseases, especially asthma and also rheumatoid arthritis, significant role for LTB4 production in the pathogenesis of asthma, overview. LTB4 and BLT1 may be involved in the steroid resistance experienced by some patients with asthma) [Homo sapiens]; malfunction (the enzyme is linked to inflammation diseases, especially asthma and rheumatoid arthritis , mouse model, overview) [Mus musculus]
Variants: a single-nucleotide polymorphism and a particular haplotype for the LTA4H gene are linked to an increased risk for the development of asthma, overview [Homo sapiens]
Application: medicine (inhibition of LTB4 synthesis may be beneficial in the treatment of severe asthma and viral exacerbations of asthma, in which neutrophilic inflammation is more prominent) [Homo sapiens]
Names used: leukotriene A4 hydrolase [Mus musculus, Homo sapiens]; LTA4H [Mus musculus, Homo sapiens]

Schlotter, Y.M.; Riemers, F.M.; Rutten, V.P.; Knol, E.F.; Willemse, T. Enzymes involved in the conversion of arachidonic acid to eicosanoids in the skin of atopic dogs (2010), Exp. Dermatol., 19, e317-e319.
Organisms: Canis lupus familiaris
Protein: healthy and atopic dogs
Natural substrates and products: leukotriene A4 + H2O -> leukotriene B4 (product: i.e. LTB4, a potent inflammatory mediator originating from membrane-derived arachidonic acid)
Substrates and products: leukotriene A4 + H2O -> leukotriene B4
Function: metabolism (the enzyme takes part in the pathway for the conversion of arachidonic acid to eicosanoids, overview)
Expression: up-regulated (significantly higher mRNA expression of the key enzymes 5-lipoxygenase, 5-LO activating protein, leukotriene A4 hydrolase, and prostaglandin E synthase 1 and their PGE receptors 2 and 3, occur in canine atopic dermatitis, a chronic inflammatory skin disease, overview)
Source tissue: skin (enzyme expression analysis in healthy and atopic dogs, overview)
Names used: leukotriene A4 hydrolase; LTA4H

Okubo, M.; Yamanaka, H.; Kobayashi, K.; Noguchi, K. Leukotriene synthases and the receptors induced by peripheral nerve injury in the spinal cord contribute to the generation of neuropathic pain (2010), Glia, 58, 599-610.
Organisms: Rattus norvegicus
Protein: Lta4h (P30349) (male Sprague Dawley rats)
Natural substrates and products: leukotriene A4 + H2O -> leukotriene B4
Function: malfunction (increase of leukotriene synthesis in spinal microglia produced via p38 MAPK plays a role in the generation of neuropathic pain)
Source tissue: microglia; nerve (peripheral); neuron; spinal cord (enzyme expression analysis, LTA4h mRNA is expressed in both spinal neurons and microglia, overview)
Cloning: semiquantitative LTA4H expression analysis in peripheral nerves and spinal cord, overview
Names used: LTA4 hydrolase; LTA4H

Davies, D.R.; Mamat, B.; Magnusson, O.T.; Christensen, J.; Haraldsson, M.H.; Mishra, R.; Pease, B.; Hansen, E.; Singh, J.; Zembower, D.; Kim, H.; Kiselyov, A.S.; Burgin, A.B.; Gurney, M.E.; Stewart, L.J. Discovery of leukotriene A4 hydrolase inhibitors using metabolomics biased fragment crystallography (2009), J. Med. Chem., 52, 4694-4715.
Organisms: Homo sapiens
Protein: LTA4H (P09960)
Natural substrates and products: leukotriene A4 + H2O -> leukotriene B4
Inhibitors (-): (4-fluorophenyl)(pyridin-4-yl)methanone; (R)-2-[4-(4-thiophene-3-ylbenzoyl)phenoxymethyl]pyrrolidine; 1-(2,2'-bithiophen-5-yl)methanamine; 1-[2-(1H-indol-5-yloxy)ethyl]piperidine-4-carboxylic acid; 1-[4-(thiophen-2-yl)phenyl]methanamine; 1H-indol-5-ol; 3-(benzyloxy)pyridin-2-amine; 4-(2-amino-1,3-thiazol-4-yl)phenol; 4-[(2R)-2-[[4-(4-chlorophenoxy)phenoxy]methyl]pyrrolidin-1-yl]butanoic acid (i.e. DG-051); 5-(2-pyrrolidin-1-ylethoxy)-1H-indole; 5-chloro-1H-indole; 5-fluoro-1H-indole; benzyl[4-((R)-1-pyrrolidin-2-ylmethoxy)phenyl]amine; bestatin; dihydroresveratrol; structure-based drug discovery, inhibitor binding and molecular docking, overview; N-methyl-1-[2-(thiophen-2-yl)phenyl]methanamine; pyridin-4-yl[4-(2-pyrrolidin-1-ylethoxy)phenyl]methanol; resveratrol
Source tissue: blood; commercial preparation
pH optimum: 8 (assay at)
Temperature optimum: 37 °C (assay at)
Names used: leukotriene A4 hydrolase; LTA4H

Sandanayaka, V.; Mamat, B.; Mishra, R.K.; Winger, J.; Krohn, M.; Zhou, L.M.; Keyvan, M.; Enache, L.; Sullins, D.; Onua, E.; Zhang, J.; Halldorsdottir, G.; Sigthorsdottir, H.; Thorlaksdottir, A.; Sigthorsson, G.; Thorsteinnsdottir, M.; Davies, D.R.; Stewart, L.J.; Zembower, D.E.; Andresson, T.; Kise, K.i.s.e.l. Discovery of 4-[(2S)-2-{[4-(4-chlorophenoxy)phenoxy]methyl}-1-pyrrolidinyl]butanoic acid (DG-051) as a novel leukotriene A4 hydrolase inhibitor of leukotriene B4 biosynthesis (2010), J. Med. Chem., 53, 573-585.
Organisms: Homo sapiens
Protein: LTA4H (P09960)
Natural substrates and products: leukotriene A4 + H2O -> leukotriene B4
Substrates and products: leukotriene A4 + H2O -> leukotriene B4 (LTA4; product: LTB4)
Inhibitors (-): (R)-2-(4-benzylphenoxymethyl)pyrrolidine; (R)-2-[4-(4-chlorophenoxy)phenoxymethyl]pyrrolidine; 4-((R)-2-(4-(4-chlorophenoxy)phenoxymethyl)pyrrolidin-1-yl)-l-butyric acid; 4-((S)-2-[4-(4-chlorophenoxy)phenoxymethyl]pyrrolidin-1-yl)-butyric acid; 4-[(2S)-2-([4-(4-chlorophenoxy)phenoxy]methyl)-1-pyrrolidinyl]butanoic acid (i.e. DG-051); inhibitor structure-function analysis, overview
IC50: 0.00003 mM for (R)-2-[4-(4-chlorophenoxy)phenoxymethyl]pyrrolidine; 0.000047 mM for 4-((S)-2-[4-(4-chlorophenoxy)phenoxymethyl]pyrrolidin-1-yl)-butyric acid; 0.000087 mM for (R)-2-(4-benzylphenoxymethyl)pyrrolidine
Function: metabolism (LTA4H is a key enzyme in the leukotriene pathway, which catalyzes the final and rate-determining step in the synthesis of LTB4)
Localisation: microsome
Source tissue: heart; liver
pH optimum: 8 (assay at)
Temperature optimum: 37 °C (assay at)
Application: pharmacology (leukotriene 4 hydrolase is a key target for the treatment of cardiovascular disease)
Names used: leukotriene A4 hydrolase; LTA4H

Zarini, S.; Gijon, M.A.; Ransome, A.E.; Murphy, R.C.; Sala, A. Transcellular biosynthesis of cysteinyl leukotrienes in vivo during mouse peritoneal inflammation (2009), Proc. Natl. Acad. Sci. USA, 106, 8296-8301.
Organisms: Mus musculus
Natural substrates and products: leukotriene A4 + H2O -> leukotriene B4
Function: metabolism (the enzyme is involved in the leukotriene metabolism. In the leukotriene biosynthesis, cells expressing 5-lipoxygenase form LTA4 and transfer it to cells expressing LTA4 hydrolase or LTC4 synthase to produce LTB4 or LTC4); physiological function (the enzyme is involved in the leukotriene metabolism, leukotrienes are lipid mediators of inflammation formed by enzymatic oxidation of arachidonic acid)
Source tissue: bone marrow cell; peritoneal fluid (from lavage)
Variants: bone marrow cells from LTA4H-/- mice injected into 5LO-/- mice, defective for 5-lipoxygenase, restores the ability to synthesize LTB4, overview
Names used: LTA4 hydrolase; LTA4H

Black, A.T.; Joseph, L.B.; Casillas, R.P.; Heck, D.E.; Gerecke, D.R.; Sinko, P.J.; Laskin, D.L.; Laskin, J.D. Role of MAP kinases in regulating expression of antioxidants and inflammatory mediators in mouse keratinocytes following exposure to the half mustard, 2-chloroethyl ethyl sulfide (2010), Toxicol. Appl. Pharmacol., 245, 352-360.
Organisms: Mus musculus
Natural substrates and products: leukotriene A4 + H2O -> leukotriene B4
Function: metabolism (LTA4H in reactive oxygen species detoxification pathways and eicosanoid biosynthetic pathways, overview)
Expression: up-regulated (the enzyme expression is upregulated in keratinocytes by 2-chloroethyl ethyl sulfide via p38MAP kinase signaling pathway, inhibition of p38 MAP kinase suppresses CEES-induced expression of LTA4 hydrolase, overview)
Source tissue: keratinocyte; PAM212 cell
Names used: leukotriene A4 hydrolase; LTA4 hydrolase

Seipelt, R.L.; Bailey, F.C.; Schaible, A.; Thompson, M.W. Asparagine362 is essential for zinc binding and catalysis in the peptidase reaction of Saccharomyces cerevisiae leukotriene A4 hydrolase (2010), Biochim. Biophys. Acta, 1804, 2070-2076.
Organisms: Saccharomyces cerevisiae
Substrates and products: L-alanine 2-naphthylamide + H2O -> L-alanine + 2-naphthylamine; L-arginine 2-naphthylamide + H2O -> L-arginine + 2-naphthylamine; L-isoleucine 2-naphthylamide + H2O -> L-isoleucine + 2-naphthylamine; L-leucine 2-naphthylamide + H2O -> L-leucine + 2-naphthylamine; L-methionine 2-naphthylamide + H2O -> L-methionine + 2-naphthylamine; L-valine 2-naphthylamide + H2O -> L-valine + 2-naphthylamine
Inhibitors (-): bestatin; puromycin
Ki: 0.0024 mM for bestatin (mutant W365L, 25°C, pH not specified in the publication); 0.0032 mM for bestatin (mutant N362E, 25°C, pH not specified in the publication); 0.0036 mM for bestatin (mutant N362Q, 25°C, pH not specified in the publication); 0.004 mM for bestatin (mutant N362L, 25°C, pH not specified in the publication); 0.0046 mM for bestatin (wild-type, 25°C, pH not specified in the publication); 0.008 mM for bestatin (mutant D399A, 25°C, pH not specified in the publication); 1.33 mM for puromycin (mutant N362Q, 25°C, pH not specified in the publication); 2.82 mM for puromycin (mutant W365L, 25°C, pH not specified in the publication); 4.16 mM for puromycin (wild-type, 25°C, pH not specified in the publication); 4.39 mM for puromycin (mutant D399A, 25°C, pH not specified in the publication); 5.1 mM for puromycin (mutant N362L, 25°C, pH not specified in the publication); 5.6 mM for puromycin (mutant N362E, 25°C, pH not specified in the publication)
KM: 0.105 mM for L-leucine 2-naphthylamide (mutant N362Q, 25°C, pH not specified in the publication); 0.128 mM for L-methionine 2-naphthylamide (mutant N362L, 25°C, pH not specified in the publication); 0.137 mM for L-arginine 2-naphthylamide (mutant N362Q, 25°C, pH not specified in the publication); 0.15 mM for L-methionine 2-naphthylamide (mutant N362Q, 25°C, pH not specified in the publication); 0.166 mM for L-methionine 2-naphthylamide (mutant N362E, 25°C, pH not specified in the publication); 0.199 mM for L-arginine 2-naphthylamide (mutant D399A, 25°C, pH not specified in the publication); 0.235 mM for L-valine 2-naphthylamide (mutant N362Q, 25°C, pH not specified in the publication); 0.275 mM for L-arginine 2-naphthylamide (mutant W365L, 25°C, pH not specified in the publication); 0.29 mM for L-leucine 2-naphthylamide (mutant N362L, 25°C, pH not specified in the publication); 0.31 mM for L-alanine 2-naphthylamide (mutant N362L, 25°C, pH not specified in the publication); 0.339 mM for L-alanine 2-naphthylamide (mutant W365L, 25°C, pH not specified in the publication); 0.351 mM for L-methionine 2-naphthylamide (mutant W365L, 25°C, pH not specified in the publication); 0.365 mM for L-leucine 2-naphthylamide (mutant N362E, 25°C, pH not specified in the publication); 0.366 mM for L-arginine 2-naphthylamide (wild-type, 25°C, pH not specified in the publication); 0.374 mM for L-methionine 2-naphthylamide (mutant D399A, 25°C, pH not specified in the publication); 0.384 mM for L-valine 2-naphthylamide (wild-type, 25°C, pH not specified in the publication); 0.4 mM for L-alanine 2-naphthylamide (mutant N362Q, 25°C, pH not specified in the publication); 0.488 mM for L-isoleucine 2-naphthylamide (mutant W365L, 25°C, pH not specified in the publication); 0.49 mM for L-arginine 2-naphthylamide (mutant N362L, 25°C, pH not specified in the publication); 0.566 mM for L-isoleucine 2-naphthylamide (wild-type, 25°C, pH not specified in the publication); 0.587 mM for L-arginine 2-naphthylamide (mutant N362E, 25°C, pH not specified in the publication); 0.618 mM for L-alanine 2-naphthylamide (mutant N362E, 25°C, pH not specified in the publication); 0.657 mM for L-isoleucine 2-naphthylamide (mutant D399A, 25°C, pH not specified in the publication); 0.693 mM for L-leucine 2-naphthylamide (mutant D399A, 25°C, pH not specified in the publication); 0.698 mM for L-isoleucine 2-naphthylamide (mutant N362Q, 25°C, pH not specified in the publication); 0.7 mM for L-methionine 2-naphthylamide (wild-type, 25°C, pH not specified in the publication); 0.745 mM for L-leucine 2-naphthylamide (wild-type, 25°C, pH not specified in the publication); 0.771 mM for L-leucine 2-naphthylamide (mutant W365L, 25°C, pH not specified in the publication); 0.803 mM for L-valine 2-naphthylamide (mutant D399A, 25°C, pH not specified in the publication); 0.808 mM for L-valine 2-naphthylamide (mutant W365L, 25°C, pH not specified in the publication); 0.885 mM for L-alanine 2-naphthylamide (mutant D399A, 25°C, pH not specified in the publication); 1.78 mM for L-alanine 2-naphthylamide (wild-type, 25°C, pH not specified in the publication)
kcat: 0.0003 s-1 for L-arginine 2-naphthylamide (mutant N362L, 25°C, pH not specified in the publication); 0.0005 s-1 for L-alanine 2-naphthylamide (mutant N362L, 25°C, pH not specified in the publication); 0.001 s-1 for L-leucine 2-naphthylamide (mutant N362L, 25°C, pH not specified in the publication); 0.003 s-1 for L-alanine 2-naphthylamide (mutant N362E, 25°C, pH not specified in the publication); 0.003 s-1 for L-methionine 2-naphthylamide (mutant N362L, 25°C, pH not specified in the publication); 0.004 s-1 for L-valine 2-naphthylamide (mutant N362Q, 25°C, pH not specified in the publication); 0.005 s-1 for L-arginine 2-naphthylamide (mutant N362E, 25°C, pH not specified in the publication); 0.006 s-1 for L-leucine 2-naphthylamide (mutant N362Q, 25°C, pH not specified in the publication); 0.007 s-1 for L-leucine 2-naphthylamide (mutant N362E, 25°C, pH not specified in the publication); 0.009 s-1 for L-methionine 2-naphthylamide (mutant N362E, 25°C, pH not specified in the publication); 0.009 s-1 for L-isoleucine 2-naphthylamide (mutant N362Q, 25°C, pH not specified in the publication); 0.01 s-1 for L-isoleucine 2-naphthylamide (wild-type, 25°C, pH not specified in the publication); 0.012 s-1 for L-arginine 2-naphthylamide (mutant N362Q, 25°C, pH not specified in the publication); 0.013 s-1 for L-alanine 2-naphthylamide (mutant N362Q, 25°C, pH not specified in the publication); 0.017 s-1 for L-isoleucine 2-naphthylamide (mutant D399A, 25°C, pH not specified in the publication); 0.02 s-1 for L-arginine 2-naphthylamide (wild-type, 25°C, pH not specified in the publication); 0.02 s-1 for L-valine 2-naphthylamide (wild-type, 25°C, pH not specified in the publication); 0.02 s-1 for L-arginine 2-naphthylamide (mutant D399A, 25°C, pH not specified in the publication); 0.02 s-1 for L-valine 2-naphthylamide (mutant D399A, 25°C, pH not specified in the publication); 0.027 s-1 for L-methionine 2-naphthylamide (mutant N362Q, 25°C, pH not specified in the publication); 0.027 s-1 for L-isoleucine 2-naphthylamide (mutant W365L, 25°C, pH not specified in the publication); 0.03 s-1 for L-alanine 2-naphthylamide (wild-type, 25°C, pH not specified in the publication); 0.034 s-1 for L-valine 2-naphthylamide (mutant W365L, 25°C, pH not specified in the publication); 0.039 s-1 for L-arginine 2-naphthylamide (mutant W365L, 25°C, pH not specified in the publication); 0.065 s-1 for L-alanine 2-naphthylamide (mutant D399A, 25°C, pH not specified in the publication); 0.098 s-1 for L-methionine 2-naphthylamide (mutant D399A, 25°C, pH not specified in the publication); 0.109 s-1 for L-alanine 2-naphthylamide (mutant W365L, 25°C, pH not specified in the publication); 0.15 s-1 for L-leucine 2-naphthylamide (wild-type, 25°C, pH not specified in the publication); 0.15 s-1 for L-methionine 2-naphthylamide (wild-type, 25°C, pH not specified in the publication); 0.159 s-1 for L-methionine 2-naphthylamide (mutant W365L, 25°C, pH not specified in the publication); 0.17 s-1 for L-leucine 2-naphthylamide (mutant D399A, 25°C, pH not specified in the publication); 0.225 s-1 for L-leucine 2-naphthylamide (mutant W365L, 25°C, pH not specified in the publication)
kcat/KM: 0.001 mM-1 s-1 for L-arginine 2-naphthylamide (mutant N362L, 25°C, pH not specified in the publication); 0.002 mM-1 s-1 for L-alanine 2-naphthylamide (mutant N362L, 25°C, pH not specified in the publication); 0.005 mM-1 s-1 for L-alanine 2-naphthylamide (mutant N362E, 25°C, pH not specified in the publication); 0.005 mM-1 s-1 for L-leucine 2-naphthylamide (mutant N362L, 25°C, pH not specified in the publication); 0.009 mM-1 s-1 for L-arginine 2-naphthylamide (mutant N362E, 25°C, pH not specified in the publication); 0.01 mM-1 s-1 for L-alanine 2-naphthylamide (wild-type, 25°C, pH not specified in the publication); 0.012 mM-1 s-1 for L-isoleucine 2-naphthylamide (mutant N362Q, 25°C, pH not specified in the publication); 0.016 mM-1 s-1 for L-valine 2-naphthylamide (mutant N362Q, 25°C, pH not specified in the publication); 0.018 mM-1 s-1 for L-leucine 2-naphthylamide (mutant N362E, 25°C, pH not specified in the publication); 0.025 mM-1 s-1 for L-methionine 2-naphthylamide (mutant N362L, 25°C, pH not specified in the publication); 0.026 mM-1 s-1 for L-isoleucine 2-naphthylamide (mutant D399A, 25°C, pH not specified in the publication); 0.03 mM-1 s-1 for L-isoleucine 2-naphthylamide (wild-type, 25°C, pH not specified in the publication); 0.03 mM-1 s-1 for L-valine 2-naphthylamide (mutant D399A, 25°C, pH not specified in the publication); 0.032 mM-1 s-1 for L-alanine 2-naphthylamide (mutant N362Q, 25°C, pH not specified in the publication); 0.04 mM-1 s-1 for L-arginine 2-naphthylamide (wild-type, 25°C, pH not specified in the publication); 0.042 mM-1 s-1 for L-valine 2-naphthylamide (mutant W365L, 25°C, pH not specified in the publication); 0.05 mM-1 s-1 for L-valine 2-naphthylamide (wild-type, 25°C, pH not specified in the publication); 0.052 mM-1 s-1 for L-methionine 2-naphthylamide (mutant N362E, 25°C, pH not specified in the publication); 0.055 mM-1 s-1 for L-isoleucine 2-naphthylamide (mutant W365L, 25°C, pH not specified in the publication); 0.057 mM-1 s-1 for L-leucine 2-naphthylamide (mutant N362Q, 25°C, pH not specified in the publication); 0.073 mM-1 s-1 for L-alanine 2-naphthylamide (mutant D399A, 25°C, pH not specified in the publication); 0.09 mM-1 s-1 for L-arginine 2-naphthylamide (mutant N362Q, 25°C, pH not specified in the publication); 0.117 mM-1 s-1 for L-arginine 2-naphthylamide (mutant D399A, 25°C, pH not specified in the publication); 0.141 mM-1 s-1 for L-arginine 2-naphthylamide (mutant W365L, 25°C, pH not specified in the publication); 0.177 mM-1 s-1 for L-methionine 2-naphthylamide (mutant N362Q, 25°C, pH not specified in the publication); 0.2 mM-1 s-1 for L-leucine 2-naphthylamide (wild-type, 25°C, pH not specified in the publication); 0.21 mM-1 s-1 for L-methionine 2-naphthylamide (wild-type, 25°C, pH not specified in the publication); 0.238 mM-1 s-1 for L-leucine 2-naphthylamide (mutant D399A, 25°C, pH not specified in the publication); 0.263 mM-1 s-1 for L-methionine 2-naphthylamide (mutant D399A, 25°C, pH not specified in the publication); 0.292 mM-1 s-1 for L-leucine 2-naphthylamide (mutant W365L, 25°C, pH not specified in the publication); 0.321 mM-1 s-1 for L-alanine 2-naphthylamide (mutant W365L, 25°C, pH not specified in the publication); 0.453 mM-1 s-1 for L-methionine 2-naphthylamide (mutant W365L, 25°C, pH not specified in the publication)
Variants: D399A (little effect on catalysis); N362E (large reduction in activity, mutant exhibits an altered pH dependence of catalysis, reduced chloride activation, and reduced zinc affinity and content); N362L (large reduction in activity, mutant exhibits an altered pH dependence of catalysis, reduced chloride activation, and reduced zinc affinity and content); N362Q (mutation causes minor catalytic defects); W365L (little effect on catalysis)
pH optimum: 5-7 (broad)

Tholander, F.; Roques, B.P.; Fournie-Zaluski, M.C.; Thunnissen, M.M.; Haeggstroem, J.Z. Crystal structure of leukotriene A4 hydrolase in complex with kelatorphan, implications for design of zinc metallopeptidase inhibitors (2010), FEBS Lett., 584, 3446-3451.
Organisms: Homo sapiens
Protein: LTA4H (P09960)
Inhibitors (-): N-[3(R)-[(hydroxyamino)carbonyl]-2-benzyl-1-oxopropyl]-L-alanine (i.e. kelatorphan, potent inhibitor of Zn-metalloenzymes)
IC50: 0.00017 mM for N-[3(R)-[(hydroxyamino)carbonyl]-2-benzyl-1-oxopropyl]-L-alanine (pH 8.0, temperature not specified in the publication)
Crystal structure: in complex with inhibitor N-[3(R)-[(hydroxyamino)carbonyl]-2-benzyl-1-oxopropyl]-L-alanine, to 1.9 A resolution, space group P212121. The inhibitor binds along the sequence signature for M1 aminopeptidases, GXMEN. It exhibits bidentate chelation of the catalytic zinc and binds to LTA4H's enzymatically essential carboxylate recognition site. The inhibitor binds in an extended beta-sheet conformation between the zinc ion and Arg563. The carboxyl moiety forms two hydrogen bonds with Arg563, and the hydroxamate moiety chelates the zinc ion in a bidentate fashion
Cloning: expression in Escherichia coli
Names used: LTA4H

Thangapandian, S.; John, S.; Sakkiah, S.; Lee, K.W. Molecular docking and pharmacophore filtering in the discovery of dual-inhibitors for human leukotriene A4 hydrolase and leukotriene C4 synthase (2011), J. Chem. Inf. Model., 51, 33-44.
Organisms: Homo sapiens
Inhibitors (-): 1-(3,4-dihydro-2H-1,5-benzodioxepin-7-yl)-2-[[4-(furan-2-yl)-5-hydroxy-4H-1,2,4-triazol-3-yl]sulfanyl]ethanone (compound identified by pharmacophore modeling, binds both human leukotriene hydrolase hLTA4H and the human leukotriene C4 synthase hLTC4S with good binding characteristics); 2,4-dimethyl-N-[[2-(thiophen-2-yl)-1,3-thiazol-4-yl]methyl]-1,3-thiazole-5-sulfonamide (compound identified by pharmacophore modeling, binds both human leukotriene hydrolase hLTA4H and the human leukotriene C4 synthase hLTC4S with good binding characteristics); 2-[[4-methyl-5-([[2-oxo-2-(phenylamino)ethyl]sulfanyl]methyl)-4H-1,2,4-triazol-3-yl]sulfanyl]-N-phenylacetamide (compound identified by pharmacophore modeling, binds both human leukotriene hydrolase hLTA4H and the human leukotriene C4 synthase hLTC4S with good binding characteristics); 3-(4-fluorophenyl)-5-[2-methyl-5-(pyrrolidin-1-ylsulfonyl)furan-3-yl]-1,2,4-oxadiazole (compound identified by pharmacophore modeling, binds both human leukotriene hydrolase hLTA4H and the human leukotriene C4 synthase hLTC4S with good binding characteristics); combined molecular docking and pharmacophore filtering assay for identification of chemical compounds that can simultaneously inhibit the human leukotriene hydrolase hLTA4H and the human leukotriene C4 synthase hLTC4S enzymes; N-(2-[[6-(4-fluorophenyl)pyridazin-3-yl]amino]ethyl)-1,2-dimethyl-1H-imidazole-4-sulfonamide (compound identified by pharmacophore modeling, binds both human leukotriene hydrolase hLTA4H and the human leukotriene C4 synthase hLTC4S with good binding characteristics); N-[2-[(furan-2-ylmethyl)sulfanyl]ethyl]-2-[[1-(4-hydroxyphenyl)-1H-tetrazol-5-yl]sulfanyl]acetamide (compound identified by pharmacophore modeling, binds both human leukotriene hydrolase hLTA4H and the human leukotriene C4 synthase hLTC4S with good binding characteristics); N-[3-[3-(acetylamino)phenoxy]propyl]-3-[3-(pyridin-2-yl)-1,2,4-oxadiazol-5-yl]propanamide (compound identified by pharmacophore modeling, binds both human leukotriene hydrolase hLTA4H and the human leukotriene C4 synthase hLTC4S with good binding characteristics); N-[4-(3-chlorophenyl)-2,5-dioxopiperazin-1-yl]-2-[[4-methyl-5-(pyridin-4-yl)-4H-1,2,4-triazol-3-yl]sulfanyl]acetamide (compound identified by pharmacophore modeling, binds both human leukotriene hydrolase hLTA4H and the human leukotriene C4 synthase hLTC4S with good binding characteristics)

Chen, Z.; Wu, Y.; Liu, Y.; Yang, S.; Chen, Y.; Lai, L. Discovery of dual target inhibitors against cyclooxygenases and leukotriene A4 hydrolyase (2011), J. Med. Chem., 54, 3650-3660.
Organisms: Homo sapiens
Inhibitors (-): 1-(2-(4-(2-(trifluoromethyl)phenoxy)phenoxy)ethyl)pyrrolidine (dual target inhibitor against cyclooxygenase COX-2 and leukotriene A4 hydrolyase in the enzyme assays and the human whole blood assay with IC50 values in the micromolar to submicromolar range. Inhibitor shows good selectivity for COX-2 over COX-1); 1-(2-(4-(2-nitrophenoxy)phenoxy)ethyl)pyrrolidine (dual target inhibitor against cyclooxygenase COX-2 and leukotriene A4 hydrolyase in the enzyme assays and the human whole blood assay with IC50 values in the micromolar to submicromolar range. Inhibitor shows good selectivity for COX-2 over COX-1); 1-(2-(4-(4-chlorophenoxy)phenoxy)ethyl)pyrrolidine; 1-(2-(4-(4-fluorophenoxy)phenoxy)ethyl)pyrrolidine; 1-(2-(4-(4-nitrophenoxy)phenoxy)ethyl)pyrrolidine; 1-(2-(4-phenoxyphenoxy)ethyl)pyrrolidine (i.e. nimesulide)
IC50: 0.00003 mM for 1-(2-(4-phenoxyphenoxy)ethyl)pyrrolidine (pH 7.4, 37°C); 0.00004 mM for 1-(2-(4-(4-chlorophenoxy)phenoxy)ethyl)pyrrolidine (pH 7.4, 37°C); 0.00008 mM for 1-(2-(4-(4-fluorophenoxy)phenoxy)ethyl)pyrrolidine (pH 7.4, 37°C); 0.00022 mM for 1-(2-(4-(2-(trifluoromethyl)phenoxy)phenoxy)ethyl)pyrrolidine (pH 7.4, 37°C); 0.00037 mM for 1-(2-(4-(4-nitrophenoxy)phenoxy)ethyl)pyrrolidine (pH 7.4, 37°C); 0.00068 mM for 1-(2-(4-(2-nitrophenoxy)phenoxy)ethyl)pyrrolidine (pH 7.4, 37°C)
Crystal structure: molecular docking studies with inhibitors. Position and size of substituted groups plays a key role in the binding conformation of the compounds. Compounds without branches, and p-substituted compounds tend to bind LTA4H in the channel, forming a hydrogen bond between the pyrrolidine nitrogen atom and Gly269 main-chain oxygen atom. o- or m-Substituted compounds can stay at the entrance part of the pocket in a reversed orientation with three hydrogen bonds, the nitrogen atom to Gln136, the oxygen atom connected to alkyl group to His295, and the oxygen atom connected to bibenzyl to Gly268 main-chain nitrogen atom

Snelgrove, R.; Kheradmand, F.; DeBakey, M. Leukotriene A4 hydrolase: The janus enzyme shows its ugly side in smokers (2014), Am. J. Respir. Crit. Care Med., 190, 5-7.
Organisms: Homo sapiens
Natural substrates and products: leukotriene A4 + H2O -> leukotriene B4
Expression: up-regulated (healthy smokers display elevated enzyme expression)
Names used: leukotriene A4 hydrolase; LTA4 hydrolase; LTA4H

Byzia, A.; Haeggstroem, J.Z.; Salvesen, G.S.; Drag, M. A remarkable activity of human leukotriene A4 hydrolase (LTA4H) toward unnatural amino acids (2014), Amino Acids, 46, 1313-1320.
Organisms: Homo sapiens
Natural substrates and products: leukotriene A4 + H2O -> leukotriene B4
Substrates and products: L-alanine-7-amido-4-methylcoumarin + H2O -> L-alanine + 7-amino-4-methylcoumarin; L-arginine + H2O -> ? (the best proteinogenic amino acid recognized by the enzyme is L-arginine); L-arginine-7-amido-4-methylcoumarin + H2O -> L-arginine + 7-amino-4-methylcoumarin; L-glutamate-7-amido-4-methylcoumarin + H2O -> L-glutamate + 7-amino-4-methylcoumarin; L-histidine-7-amido-4-methylcoumarin + H2O -> L-histidine + 7-amino-4-methylcoumarin; L-leucine-7-amido-4-methylcoumarin + H2O -> L-leucine + 7-amino-4-methylcoumarin; L-lysine-7-amido-4-methylcoumarin + H2O -> L-lysine + 7-amino-4-methylcoumarin; L-methionine-7-amido-4-methylcoumarin + H2O -> L-methionine + 7-amino-4-methylcoumarin; L-phenylalanine-7-amido-4-methylcoumarin + H2O -> L-phenylalanine + 7-amino-4-methylcoumarin; L-proline-7-amido-4-methylcoumarin + H2O -> L-proline + 7-amino-4-methylcoumarin; L-serine-7-amido-4-methylcoumarin + H2O -> L-serine + 7-amino-4-methylcoumarin; L-tyrosine-7-amido-4-methylcoumarin + H2O -> L-tyrosine + 7-amino-4-methylcoumarin; no activity with L-Asn, L-Asp, L-Glu, Gly, L-Ile, L-Thr, L-Trp, L-Val, as well as D-amino acids
Metals and ions: Zn2+ (contans zinc)
KM: 0.301 mM for L-arginine-7-amido-4-methylcoumarin (in 250 mM Tris buffer, pH 7.5, containing 500 mM KCl and 0.1% (w/v) of bovine serum albumin, at 37°C)
kcat/KM: 0.298 mM-1 s-1 for L-methionine-7-amido-4-methylcoumarin (in 250 mM Tris buffer, pH 7.5, containing 500 mM KCl and 0.1% of bovine serum albumin, at 37°C); 0.343 mM-1 s-1 for L-leucine-7-amido-4-methylcoumarin (in 250 mM Tris buffer, pH 7.5, containing 500 mM KCl and 0.1% (w/v) of bovine serum albumin, at 37°C); 0.449 mM-1 s-1 for L-proline-7-amido-4-methylcoumarin (in 250 mM Tris buffer, pH 7.5, containing 500 mM KCl and 0.1% (w/v) of bovine serum albumin, at 37°C); 0.4706 mM-1 s-1 for L-arginine-7-amido-4-methylcoumarin (in 250 mM Tris buffer, pH 7.5, containing 500 mM KCl and 0.1% (w/v) of bovine serum albumin, at 37°C); 0.617 mM-1 s-1 for L-lysine-7-amido-4-methylcoumarin (in 250 mM Tris buffer, pH 7.5, containing 500 mM KCl and 0.1% (w/v) of bovine serum albumin, at 37°C); 0.747 mM-1 s-1 for L-phenylalanine-7-amido-4-methylcoumarin (in 250 mM Tris buffer, pH 7.5, containing 500 mM KCl and 0.1% (w/v) of bovine serum albumin, at 37°C); 1.497 mM-1 s-1 for L-alanine-7-amido-4-methylcoumarin (in 250 mM Tris buffer, pH 7.5, containing 500 mM KCl and 0.1% (w/v) of bovine serum albumin, at 37°C)
Cloning: expressed in Escherichia coli
Names used: leukotriene A4 hydrolase; LTA4H